# Nebularine
KEGG compound C01736
Also called: Purine riboside; N-D-Ribosylpurine

[Properties]
  Formula: C10H12N4O4
  Exact mass: 252.0859
  Mol weight: 252.23

[Cross-references]
  CAS: 550-33-4
  PubChem: 4871
  KNApSAcK: C00018685
  PDB-CCD: PUR[PDBj]
  NIKKAJI: J1.609H
